Echothiophate Iodide
Mus musculus, Comparative Toxicogenomics Database, MeSH D004456

Echothiophate Iodide results in decreased activity of protein:
- Ache, Nceh1 (PMID 16978018)
